fatty acid beta-oxidation VI (mammalian peroxisome) (MetaCyc pathway; reactions matched in BKMS-react)

1. (S)-3-hydroxyacyl-CoA + NAD+ = 3-oxoacyl-CoA + NADH + H+
   enzyme: long-chain-3-hydroxyacyl-CoA dehydrogenase (EC 1.1.1.211) [Homo sapiens HADHA; Mus musculus Hadha]; 3-hydroxyacyl-CoA dehydrogenase (EC 1.1.1.35) [Homo sapiens EHHADH, HSD17B10, HADH; Mus musculus Ehhadh, Hsd17b10, Hadh; Escherichia coli K-12 fadB, fadJ; Arabidopsis thaliana AIM1, MFP2; Bacillus subtilis subsp. subtilis str. 168 fadN]; acetoacetyl-CoA reductase (EC 1.1.1.36);  (EC 1.1.1.M19)
   note: general reaction   the enzyme ec 1.1.1.35 has broad specificity to acyl chain-length, while ec 1.1.1.211 is long-chain specific; natural substrates, generic
   ids: KEGG R01778; MetaCyc OHACYL-COA-DEHYDROG-RXN,RXN66-485; BRENDA BR29255,BS370795,BS394813
2. (3S)-3-hydroxyacyl-CoA = trans-2(or 3)-enoyl-CoA + H2O
   enzyme: enoyl-CoA hydratase 2 (EC 4.2.1.119) [Homo sapiens HSD17B4; Mus musculus Hsd17b4; Saccharomyces cerevisiae S288C FOX2; Arabidopsis thaliana ECH2]; very-long-chain (3R)-3-hydroxyacyl-CoA dehydratase (EC 4.2.1.134) [Homo sapiens HACD1, HACD2, HACD3, HACD4; Mus musculus Hacd1, Hacd2, Hacd3, Hacd4; Saccharomyces cerevisiae S288C PHS1; Arabidopsis thaliana PAS2]; enoyl-CoA hydratase (EC 4.2.1.17) [Homo sapiens HADHA, ECHS1, EHHADH; Mus musculus Hadha, Echs1, Ehhadh; Escherichia coli K-12 fadB, fadJ, paaF; Arabidopsis thaliana AIM1, ECHIA, At4g16800, MFP2; Bacillus subtilis subsp. subtilis str. 168 fadB]; medium-chain-enoyl-CoA hydratase (EC 4.2.1.74); no enzyme assigned
   note: natural substrates, generic
   ids: KEGG R02685; MetaCyc ENOYL-COA-HYDRAT-RXN,RXN-19190,RXN-7699; BRENDA BR3387,BR48986,BS406348,BS419277
3. 2,3,4-saturated fatty acid + coenzyme A + ATP = 2,3,4-saturated fatty acyl CoA + diphosphate + AMP
   enzyme:  (EC 6.2.1)
   note: natural substrates, generic
   ids: MetaCyc ACYLCOASYN-RXN
4. 2,3,4-saturated fatty acyl CoA + acetyl-CoA = 2,3,4-saturated 3-oxoacyl-CoA + coenzyme A
   enzyme: acetyl-CoA C-acyltransferase (EC 2.3.1.16) [Homo sapiens HADHB, SCP2, ACAA1, ACAA2; Mus musculus Hadhb, Scp2, Acaa1a, Acaa1b, Acaa2; Saccharomyces cerevisiae S288C POT1; Escherichia coli K-12 fadA, fadI; Arabidopsis thaliana KAT1, PED1, KAT5; Bacillus subtilis subsp. subtilis str. 168 fadA]
   note: natural substrates, generic
   ids: MetaCyc KETOACYLCOATHIOL-RXN
5. 2,3,4-saturated fatty acyl CoA + dioxygen = (2E)-2-enoyl-CoA + hydrogen peroxide
   enzyme: acyl-CoA oxidase (EC 1.3.3.6) [Homo sapiens ACOX1, ACOX2, ACOX3; Mus musculus Acox1, Acox2, Acox3; Saccharomyces cerevisiae S288C POX1; Arabidopsis thaliana ACX1.2, ACX3.2, ACX1, ACX2, ACX3, ACX4, At3g06690]
   note: natural substrates, generic
   ids: MetaCyc RXN-11026
Gene names in square brackets are Swiss-Prot proteins with that EC number.